RHEA:12933: L-fuculose-phosphate aldolase

Enzyme classification: EC 4.1.2.17, L-fuculose-phosphate aldolase
Equation: L-fuculose 1-phosphate = (S)-lactaldehyde + dihydroxyacetone phosphate
Left side:
- L-fuculose 1-phosphate [L-fuculose 1-phosphate(2−)]: CHEBI:57846; formula C6H11O8P, charge -2; SMILES C[C@H](O)[C@@H](O)[C@@H](O)C(=O)COP(=O)([O-])[O-]
Right side:
- (S)-lactaldehyde: CHEBI:18041; formula C3H6O2, charge 0; SMILES C[C@H](O)C=O
- dihydroxyacetone phosphate [glycerone phosphate(2−)]: CHEBI:57642; formula C3H5O6P, charge -2; SMILES O=C(CO)COP(=O)([O-])[O-]
Reaction SMILES (left to right): C[C@H](O)[C@@H](O)[C@@H](O)C(=O)COP(=O)([O-])[O-]>>[H]C(=O)[C@H](C)O.O=C(CO)COP(=O)([O-])[O-]
Status: approved, chemically balanced.
Gene Ontology function: GO:0008738 L-fuculose-phosphate aldolase activity
Cross-references: EcoCyc FUCPALDOL-RXN; MetaCyc FUCPALDOL-RXN; M-CSA M0072; KEGG R02262

Enzymes curated in Swiss-Prot (11 proteins, 11 organisms):
- Escherichia coli (strain K12): fucA, L-fuculose phosphate aldolase (P0AB87; experimental; PMID:10821675, PMID:11054289, PMID:13898172)
- Methanocaldococcus jannaschii (strain ATCC 43067 / DSM 2661 / JAL-1 / JCM 10045 / NBRC 100440) (Methanococcus jannaschii): fucA, L-fuculose phosphate aldolase (Q58813; experimental; PMID:16585745, PMID:17927915, PMID:22418259)
- Escherichia coli O157:H7: fucA, L-fuculose phosphate aldolase (Q8X6R8; by sequence model)
- Escherichia coli O6:H1 (strain CFT073 / ATCC 700928 / UPEC): fucA, L-fuculose phosphate aldolase (Q8FEF0; by sequence model)
- Haemophilus influenzae (strain ATCC 51907 / DSM 11121 / KW20 / Rd): fucA, L-fuculose phosphate aldolase (P44777; by sequence model)
- Methanococcus aeolicus (strain ATCC BAA-1280 / DSM 17508 / OCM 812 / Nankai-3): fucA, L-fuculose phosphate aldolase (A6UTG8; by similarity)
- Methanococcus maripaludis (strain C5 / ATCC BAA-1333): fucA, L-fuculose phosphate aldolase (A4FWY9; by similarity)
- Methanococcus maripaludis (strain C7 / ATCC BAA-1331): fucA, L-fuculose phosphate aldolase (A6VGC7; by similarity)
- Methanococcus maripaludis (strain DSM 14266 / JCM 13030 / NBRC 101832 / S2 / LL): fucA, L-fuculose phosphate aldolase (Q6LY06; by similarity)
- Methanococcus vannielii (strain ATCC 35089 / DSM 1224 / JCM 13029 / OCM 148 / SB): fucA, L-fuculose phosphate aldolase (A6UPI8; by similarity)
- Shigella flexneri: fucA, L-fuculose phosphate aldolase (P0AB88; by sequence model)

Literature: PMID:11054289, PMID:10821675, PMID:8676381
